SLFN13 (Homo sapiens): relations recorded in Comparative Toxicogenomics Database
Pathway Commons computed the links between genes from records about chemicals. Many just mean that two genes share a chemical or a treatment in the cited papers.

SLFN13 has its expression controlled by NOG [PMID 27188386]; PPARA [PMID 19710929].
SLFN13 is affected by (-)-demecolcine [PMID 23649840]; N(alpha)-methyl-L-tryptophan [PMID 31054353]; Vincristine [PMID 23649840]; aflatoxin B1 [PMID 27153756]; aristolochic acid A [PMID 33212167]; benzo[a]pyrene [PMID 22316170, 27901495]; bisphenol A [PMID 31601247]; carbamazepine [PMID 25979313]; cisplatin [PMID 27594783]; dorsomorphin [PMID 27188386]; entinostat [PMID 26272509, 27188386]; ethyl methanesulfonate [PMID 23649840]; methyl methanesulfonate [PMID 23649840]; paracetamol [PMID 26690555, 33387578]; pirinixic acid [PMID 19710929]; sodium arsenite [PMID 34032870]; sunitinib [PMID 31533062]; trichostatin A [PMID 24935251]; triclosan [PMID 30510588]; valproic acid [PMID 23179753, 24935251, 25979313, 26272509, 27188386].